Response of EIF2AK1 (HRI) to heme deficiency

Organism: Homo sapiens
Source: Reactome R-HSA-9648895; GO: regulation of eIF2 alpha phosphorylation by heme (GO:0010999)

The kinases of the integrated stress response phosphorylate EIF2S1 (eIF2-alpha) to regulate cellular translation. The kinases comprise PERK (also called EIF2AK3), which responds to unfolded protein in the endoplasmic reticulum; EIF2AK2 (also called PKR), which responds to cytosolic double-stranded RNA; EIF2AK4 (also called GCN2), which responds to amino acid deficiency; and EIF2AK1 (also called heme-regulated inhibitor, HRI, and heme-controlled repressor, HCR), which responds to heme deficiency and cytosolic unfolded protein. Each molecule of EIF2AK1 binds two molecules of heme, one bound near the N-terminus and one bound at the kinase insert (KI) domain that inhibits the kinase activity of EIF2AK1 (inferred from the rabbit homolog in Chefalo et al. 1998, Rafie-Kolpin et al. 2000, inferred from the mouse homolog in Misanova et al. 2006, Hirai et al. 2007, Igarashi et al. 2008). Dissociation of heme from the KI domain activates the kinase activity of EIF2AK1, which autophosphorylates (inferred from the mouse homolog in Bauer et al. 2001, Rafie-Kolpin et al. 2003, Igarashi et al. 2011) and then phosphorylates EIF2S1 (Bhavnani et al. 2018, inferred from the rabbit homologs in Chefalo et al. 1998, Rafie-Kolpin et al. 2000, inferred from the mouse homologs in Lu et al. 2001, Rafie-Kolpin et al. 2003, Igarashi et al. 2011).
Phosphorylated EIFS1 causes a reduction in general cellular translation and thereby coordinates globin synthesis with heme availability during erythropoiesis (inferred from mouse knockout in Han et al. 2001, reviewed in Chen et al. 2014). Translation of mitochondrial and cytosolic ribosomal proteins is most severely reduced, causing a decrease in cellular protein synthesis (inferred from mouse homologs in Zhang et al. 2019). Lack of EIF2AK1 causes accumulation of unfolded globins devoid of heme and consequent anemia in iron-deficient mice (inferred from mouse knockout in Han et al. 2001). Activation of the cytoplasmic unfolded protein response and impaired mitochondrial respiration are also observed in HRI deficiency (inferred from mouse homologs in Zhang et al. 2019).
Phosphorylation of EIFS1 activates translation of certain mRNAs such as ATF4, ATF5, and DDIT3 (CHOP) that have upstream ORFs (inferred from mouse homologs in Harding et al. 2000). ATF4 in turn activates programs of gene expression that ameliorate effects of the stress to maintain mitochondrial function, redox homeostasis, and erythroid differentiation (inferred from mouse homologs in Zhang et al. 2019). Unresolved stress, however, can eventually lead to apoptosis regulated by DDIT3. EIF2AK1 also represses mTORC1 (mechanistic target of mechanistic target of rapamycin complex 1) signaling via ATF4-mediated induction of GRB10 as a feedback mechanism to attenuate erythropoietin-mTORC1-stimulated ineffective erythropoiesis in iron deficiency anemia (inferred from mouse homologs in Zhang et al. 2018 and Zhang et. al. 2019).
EIF2AK1 is also activated by heat shock, arsenite (oxidative stress), and osmotic stress (inferred from mouse homologs in Lu et al. 2001). The mechanisms by which these stresses act on EIF2AK1 are independent of heme but are not yet fully elucidated. Furthermore, EIF2AK1 is involved in the production of human fetal hemoglobin, and EIF2AK1-mediated stress response has emerged as a potential therapeutic target for hemoglobinopathies (reviewed in Chen and Zhang 2019).
In addition to regulation of erythropoiesis, EIF2AK1 shows effects outside of the erythroid lineage, including requirement for the maturation and functions of macrophages (inferred from mouse homologs in Liu et al. 2007), reduction in endoplasmic reticulum stress in hepatocytes, activation of hepatic expression of fibroblast growth factor, and mediation of translation of GRIN2B (GluN2B. a subunit of the NMDA receptor) and BACE1 in the nervous system (reviewed in Burwick and Aktas 2017). HRI-integrated stress response is activated in human cancer cell lines and primary multiple myeloma cells, and has emerged as a molecular target of anticancer agents (reviewed in Burwick and Aktas 2017; reviewed in Chen and Zhang 2019).
PMID: 23354059, 24714526, 9874252, 31033440, 11560503, 11726526, 28814160, 18450746, 10671563, 11106749, 17932563, 21223507, 29101239, 31554636, 11689689, 17597215, 12767237, 16893190

Part of: Cellular responses to stress

Steps in order:

1. Ferriheme dissociates from p-T-EIF2AK1:2xferriheme dimer
Equation: p-T-EIF2AK1:2xferriheme dimer -> p-T-EIF2AK1:ferriheme dimer + 2 FeHM
Compartment: cytosol
One molecule of hemin (ferriheme b chloride) tightly binds the N-terminal domain of EIF2AK1 (HRI) and one molecule of hemin loosely binds the kinase insert (KI) domain of EIF2AK1 (Bhavnani et al. 2018, and inferred from rabbit and mouse homologs). When cytosolic heme concentrations are low, heme dissociates from the KI domain, resulting in activation of the kinase activity of EIF2AK1 (inferred from rabbit and mouse homologs).
Where:
  p-T-EIF2AK1:2xferriheme dimer = complex of 2 p-T-EIF2AK1:2xferriheme
  p-T-EIF2AK1:2xferriheme = complex of 2 FeHM, p-T-EIF2AK1
  FeHM = ferriheme b
  p-T-EIF2AK1: with O-phospho-L-threonine
  p-T-EIF2AK1:ferriheme dimer = complex of 2 p-T-EIF2AK1:ferriheme
  p-T-EIF2AK1:ferriheme = complex of FeHM, p-T-EIF2AK1
PMID: 28814160
Followed by: step 2

2. p-T-EIF2AK1:ferriheme dimer autophosphorylates
Equation: p-T-EIF2AK1:ferriheme dimer + 4 ATP -> p-T,T486,T488-EIF2AK1:ferriheme dimer + 4 ADP
Compartment: cytosol
Catalyst: p-T-EIF2AK1:ferriheme dimer, protein serine/threonine kinase activity (active unit: p-T-EIF2AK1) (EC 2.7.11.-)
During heme deficiency, EIF2AK1 (HRI) autophosphorylates, notably on threonine residues in the activation loop (inferred from the mouse homolog). EIF2AK1 also has many phosphorylated residues prior to activation in response to heme deficiency (inferred from the mouse homolog). Autophosphorylation of threonine-488 (threonine-485 in the mouse homolog) is essential for kinase activity of EIF2AK1 acting on EIF2S1 (eIF2-alpha) in response to heme deficiency and oxidative stress by arsenite (inferred from the mouse homolog).
Where:
  p-T,T486,T488-EIF2AK1:ferriheme dimer = complex of 2 p-T,T486,T488-EIF2AK1:ferriheme
  p-T,T486,T488-EIF2AK1:ferriheme = complex of p-T,T486,T488-EIF2AK1, FeHM
  p-T,T486,T488-EIF2AK1: with O-phospho-L-threonine, O-phospho-L-threonine at 488, O-phospho-L-threonine at 486
Followed by: step 3

3. p-T,T486,T488-EIF2AK1 phosphorylates EIF2S1 (eIF2-alpha)
Equation: MP + ATP -> ADP + p-S52-EIF2S1:EIF2S2:EIF2S3
Compartment: cytosol
Catalyst: p-T,T486,T488-EIF2AK1:ferriheme dimer, protein serine/threonine kinase activity (active unit: p-T,T486,T488-EIF2AK1) (EC 2.7.11.-)
Phosphorylated EIF2AK1 phosphorylates EIF2S1 (eIF2-alpha) on serine-52 (homologous to serine-51 of the rabbit homologue) (inferred from rabbit and mouse homologs). Phosphothreonine 488 (homologous to phosphothreonine-485 of the mouse homolog) of EIF2AK1 is required for kinase activity of EIF2AK1 acting on EIF2S1 (inferred from mouse homologs). Phosphorylated EIF2S1 in the EIF2alpha complex causes the complex to bind more tightly to the GTP exchange factor EIF2B, which inhibits exchange of GDP for GTP, and hence inhibits recycling of EIF2alpha to the active (GTP-bound) state. The result is a general decrease of translation in the cell, with a few mRNAs, such as ATF4, that possess upstream ORFs exhibiting increased translation. The decrease in translation of globin mRNAs in particular helps to maintain a 1:1 balance of heme and globin in erythropoiesis during heme deficiency.
Where:
  MP = complex of EIF2S3, EIF2S2, EIF2S1
  p-S52-EIF2S1:EIF2S2:EIF2S3 = complex of EIF2S3, p-S52-EIF2S1, EIF2S2
  p-S52-EIF2S1: with O-phospho-L-serine at 52
Followed by: step 16, step 19, step 20, step 4

4. Translation of ATF4
Equation: ATF4 mRNA [cytosol] -> ATF4 [nucleoplasm]
Activators (+): p-S52-EIF2S1:EIF2S2:EIF2S3 [cytosol]
ATF4 mRNA is translated to yield ATF4 protein, which then transits to the nucleus (Blais et al. 2004, Ross et al. 2018). The mRNA of ATF4 contains 2 upstream ORFs (uORFs) (Ross et al. 2018 and inferred from the mouse homolog). The second uORF overlaps the ORF encoding ATF4 and thus prevents translation of ATF4. When EIF2S1 (eIF2-alpha) is phosphorylated, translation initiation is decreased overall, translation of the uORFs is suppressed, and translation of the ORF encoding ATF4 is increased (Blais et al. 2004, Ross et al. 2018, and inferred from mouse homologs).
PMID: 30551605, 15314157
Follows, from another pathway: p-T899-EIF2AK4 (GCN2) phosphorylates EIF2AS1 (in Response of EIF2AK4 (GCN2) to amino acid deficiency); EIF2AK3 (PERK) phosphorylates EIF2S1 (eIF2-alpha)Phosphorylation of eIF2-alpha by PERK (in PERK regulates gene expression)
Followed by: step 9, step 7, step 11, step 13, step 17, step 15, step 12, step 5
Leads on, in another pathway, to: ATF4 binds the CEBPB gene (in Response of EIF2AK4 (GCN2) to amino acid deficiency); Expression of CCL2 (in ATF4 activates genes in response to endoplasmic reticulum stress); ATF4 binds the ATF3 gene (in Response of EIF2AK4 (GCN2) to amino acid deficiency); Expression of DDIT3 (CHOP, GADD153) in response to unfolded protein (in ATF6 (ATF6-alpha) activates chaperone genes); Expression of IL-8 (in ATF4 activates genes in response to endoplasmic reticulum stress); Expression of HERPUD (in ATF4 activates genes in response to endoplasmic reticulum stress); ATF4 and phospho-ATF2 bind the DDIT3 promoter (in Response of EIF2AK4 (GCN2) to amino acid deficiency); Expression of IGFBP1 (in ATF4 activates genes in response to endoplasmic reticulum stress); Expression of ATF3 (in Response of EIF2AK4 (GCN2) to amino acid deficiency)

5. ATF4 binds the DDIT3 promoter
Equation: ATF4 + DDIT3 gene -> ATF4:DDIT3 gene
Compartment: nucleoplasm
ATF4 binds a composite CEBP-ATF element in the promoter of the DDIT3 (CHOP, GADD153) gene in response to oxidative stress caused by arsenite (inferred from rat homologs) and amino acid deficiency (Bruhat et al. 2000, Averous et al. 2004, Bruhat et al. 2007, Cherasse et al. 2007). Both arsenite and heme deficiency regulate DDIT3 via EIF2AK1 (HRI) therefore heme deficiency is inferred to produce similar regulation of DDIT3 by ATF4. (Amino acid deficiency regulates DDIT3 via EIF2AK4.) The CEBP binding partner of ATF4 at the CEBP-ATF4 site is unknown. Phosphorylated ATF2 together with ATF4 activate DDIT3 in response to amino acid deficiency (Bruhat et al. 2000, Averous et al. 2004, Bruhat et al. 2007), however the role of ATF2 in heme deficiency is unknown.
Where:
  ATF4:DDIT3 gene = complex of ATF4, DDIT3 gene
PMID: 17726049, 14630918, 10982836, 17267404
Followed by: step 6

6. Transcription of DDIT3 (CHOP, GADD153) in response to heme deficiency
Equation: DDIT3 gene [nucleoplasm] -> DDIT3 mRNA [cytosol]
Activators (+): ATF4:DDIT3 gene [nucleoplasm]
The DDIT3 gene is transcribed to yield mRNA. Transcription of DDIT3 is activated by ATF4 in response to heme deficiency, which activates ATF4 expression via the integrated stress kinase EIF2AK1 (HRI) (inferred from the mouse, rat, and hamster homologs). In mouse, expression of Ddit3 is activated by DNA damage and by NF-Y and Atf4 in response to endoplasmic reticulum stress.

7. ATF4 binds the PPP1R15A (GADD34) promoter
Equation: PPP1R15A gene + ATF4 -> ATF4:PPP1R15A gene
Compartment: nucleoplasm
ATF4 binds a conserved site in the promoter of the PPP1R15A (GADD34) gene in response to endoplasmic reticulum stress and traumatic brain injury (inferred from mouse homologs). ATF4 forms homodimers and heterodimers with other bZip proteins, however the binding partner of ATF4 at the PPP1R15A promoter is unknown. EIF2AK1 activates transcription of PPP1R15A via ATF4 in response to heme deficiency (inferred from mouse homologs).
Where:
  ATF4:PPP1R15A gene = complex of PPP1R15A gene, ATF4
Followed by: step 8

8. Transcription of PPP1R15A
Equation: PPP1R15A gene [nucleoplasm] -> PPP1R15A mRNA [cytosol]
Activators (+): ATF4:PPP1R15A gene [nucleoplasm]
The PPP1R15A (GADD34) gene is transcribed to yield mRNA (Hollander et al. 1997, Hollander et al. 2001, Oh-Hashi et al. 2001, and inferred from the mouse homolog). Transcription of PPP1R15A is activated by ATF4, which binds the PPP1R15A promoter in response to certain stresses such as endoplasmic reticulum stress, traumatic brain injury, and heme deficiency (inferred from mouse homologs).
PMID: 9153226, 11163539, 11241327

9. ATF4 and a CEBP protein bind the TRIB3 promoter
Equation: ATF4 + CEBPB,CEBPG,DDIT3 + TRIB3 gene -> ATF4:CEBPB,CEBPG,DDIT3:TRIB3 gene
Compartment: nucleoplasm
ATF4 binds composite CEBP-ATF elements located in three 33-bp tandem repeats in the promoter of the TRIB3 (TRB3, NIPK) gene (Ohoka et al. 2005, Ord and Ord 2005). ATF4 cooperates with DDIT3 to activate TRIB3 promoter activity (Ohoka et al. 2005). ATF4 also appears to bind as a heterodimer with CEBPB or CEBPG, which is required for full response to amino acid deficiency (inferred from mouse homologs).
Where:
  CEBPB,CEBPG,DDIT3 = any of CEBPB, CEBPG, DDIT3
  ATF4:CEBPB,CEBPG,DDIT3:TRIB3 gene = complex of ATF4:CEBPB,CEBPG,DDIT3, TRIB3 gene
  ATF4:CEBPB,CEBPG,DDIT3 = complex of ATF4, CEBPB,CEBPG,DDIT3
PMID: 15775988, 15781252
Followed by: step 10

10. Expression of TRIB3 in response to stress
Equation: TRIB3 gene -> TRIB3
Compartment: nucleoplasm
Activators (+): ATF4:CEBPB,CEBPG,DDIT3:TRIB3 gene
The TRIB3 (TRB3, NIPK) gene is transcribed to yield mRNA and the mRNA is translated to yield TRIB3 protein (Ohoka et al. 2005, Ord and Ord 2005, Lee et al. 2008, Sikalidis et al. 2011, Ord et al. 2016, and inferred from the mouse homolog). Transcription of TRIB3 is enhanced in response to amino acid deficiency (Lee et al. 2008, Sikalidis et al. 2011, and inferred from mouse homologs), endoplasmic reticulum stress (Ohoka et al. 2005, Ord and Ord 2005), oxidative stress (Ord and Ord 2005, Ord et al. 2016) and heme deficiency (inferred from mouse homologs). ATF4 bound with a CEBP family protein to the promoter of TRIB3 (NIPK, TRB3) enhances transcription of TRIB3 (Ohoka et al. 2005, Ord and Ord 2005, Lee et al. 2008, Sikalidis et al. 2011, Ord et al. 2016, and inferred from mouse homologs).
PMID: 20361218, 15775988, 27526673, 15781252, 18285520

11. ATF4 and CEBPB,CEBPG bind the ASNS gene
Equation: ASNS gene + ATF4 + CEBPB,CEBPG -> ATF4:CEBPB,CEBPG:ASNS gene
Compartment: nucleoplasm
ATF4 and CEBPB or CEBPG bind a CEBP-ATF regulatory element (CARE) in the promoter of the ASNS gene (Siu et al 2001, Chen et al. 2004, inferred from mouse homologs). ATF4 binds rapidly during the first 2 hours after amino acid deprivation (Chen et al. 2004). ATF3 and CEBPB accumulate on the ASNS promoter more slowly and appear to correlate with decreasing transcription of ASNS (Chen et al. 2004). EIF2AK1 acts via ATF4 to activate transcription of ASNS in response to heme deficiency (inferred from mouse homologs).
Where:
  CEBPB,CEBPG = any of CEBPB, CEBPG
  ATF4:CEBPB,CEBPG:ASNS gene = complex of ASNS gene, ATF4:CEBPB,CEBPG
  ATF4:CEBPB,CEBPG = complex of ATF4, CEBPB,CEBPG
PMID: 15385533, 11677247
Followed by: step 12

12. Expression of ASNS (Asparagine Synthetase)
Equation: ASNS gene [nucleoplasm] -> ASNS [cytosol]
Activators (+): ATF4:CEBPB,CEBPG:ASNS gene [nucleoplasm]
The Asparagine Synthetase (ASNS) gene is transcribed to yield mRNA and the mRNA is translated to yield protein (Chen et al. 2004, Lee et al. 2008, Gjymishka et al. 2009, Sikalidis et al. 2011, Balasubramanian et al. 2013, inferred from the mouse homolog). Transcription of ASNS is activated by the unfolded protein response (Gjymishka et al. 2009), amino acid deficiency (Chen et al. 2004, Lee et al. 2008, Sikalidis et al. 2011, Balasubramanian et al. 2013, inferred from the mouse homolog), and heme deficiency (inferred from the mouse homolog).
PMID: 20361218, 22978410, 15385533, 18285520, 18840095

13. ATF4, CEBPB, and ATF3 bind the CHAC1 promoter
Equation: CEBPB + ATF4 + CHAC1 gene + ATF3 -> ATF3:ATF4:CEBPB:CHAC1 gene
Compartment: nucleoplasm
ATF4 binds the ATF/CRE element and the ACM elements in the promoter of the CHAC1 gene. ATF3 and CEBPB bind the ATF/CRE element (Crawford et al. 2015). The stoichiometry and interaction between the transcription factors at the promoter is unknown.
Where:
  ATF3:ATF4:CEBPB:CHAC1 gene = complex of CEBPB, ATF4, ATF3, CHAC1 gene
PMID: 25931127
Followed by: step 14

14. Expression of CHAC1
Equation: CHAC1 gene [nucleoplasm] -> CHAC1 [cytosol]
Activators (+): ATF3:ATF4:CEBPB:CHAC1 gene [nucleoplasm]
Inhibited by: TRIB3:CHAC1 gene [nucleoplasm]
The CHAC1 gene is transcribed to yield mRNA and the mRNA is translated to yield CHAC1 protein (Crawford et al. 2015, and inferred from the mouse homolog). The transcription factors ATF4, ATF3, and CEBPB (full length) bind ATF/CRE and ACM elements in the CHAC1 promoter and activate transcription of CHAC1 in response to endoplasmic reticulum stress (Crawford et al. 2015). Expression of CHAC1 is also activated by heme deficiency via EIF2AK1 (HRI) and ATF4 (inferred from the mouse homologs). TRIB3 binds the CHAC1 promoter and represses transcription of CHAC1 which leads to decreased cell death during oxidative stress (inferred from mouse homologs).
Where:
  TRIB3:CHAC1 gene = complex of CHAC1 gene, TRIB3
PMID: 25931127

15. Expression of GRB10
Equation: GRB10 gene [nucleoplasm] -> GRB10 [cytosol]
Activators (+): ATF4 [nucleoplasm]
The GRB10 gene is transcribed to yield mRNA and the mRNA is translated to yield GRB10 protein (inferred from the mouse homolog). Expression of GRB10 is activated by ATF4 in response to endoplasmic reticulum stress and heme deficiency (inferred from the mouse homolog).

16. Translation of DDIT3
Equation: DDIT3 mRNA [cytosol] -> DDIT3 [nucleoplasm]
Activators (+): p-S52-EIF2S1:EIF2S2:EIF2S3 [cytosol]
The DDIT3 mRNA is translated to yield DDIT3 (CHOP) protein (Jousse et al. 2001, and inferred from the mouse homolog), which is then imported into the nucleus. The mRNA of DDIT3 contains an upstream ORF (uORF) which has a start codon in an unfavorable context (Jousse et al. 2001, and inferred from the mouse homolog), resulting in low expression of the downstream DDIT3 coding region. When EIF2S1 (eIF2-alpha) is phosphorylated in response to stress, translation of the uORF is suppressed and translation of DDIT3 is increased (inferred from the mouse homolog).
PMID: 11691921
Follows, from another pathway: p-T899-EIF2AK4 (GCN2) phosphorylates EIF2AS1 (in Response of EIF2AK4 (GCN2) to amino acid deficiency); Transcription of DDIT3 (CHOP, GADD153) in response to amino acid deficiency (in Response of EIF2AK4 (GCN2) to amino acid deficiency)
Followed by: step 17

17. ATF4 and a CEBP protein bind the ATF5 promoter
Equation: ATF5 gene + ATF4 + CEBPB,CEBPG,DDIT3 -> ATF4:CEBPB,CEBPG,DDIT3:ATF5 gene
Compartment: nucleoplasm
ATF4 and a member of the CEBP family of transcription factors (CEBPB, CEBPG, or DDIT3, also known as CHOP) bind as a heterodimer to a composite CEBP-ATF element in the promoter of the ATF5 gene (inferred from mouse homologs).
Where:
  ATF4:CEBPB,CEBPG,DDIT3:ATF5 gene = complex of ATF5 gene, ATF4:CEBPB,CEBPG,DDIT3
Followed by: step 18

18. Transcription of ATF5
Equation: ATF5 gene [nucleoplasm] -> ATF5-201 mRNA [cytosol]
Activators (+): ATF4:CEBPB,CEBPG,DDIT3:ATF5 gene [nucleoplasm]
The ATF5 gene is transcribed to yield mRNA (Watatani et al. 2007, Wei et al. 2010, and inferred from the mouse homolog). Transcription of ATF5 is activated by a heterodimer of ATF4 and a CEBP factor in response to proteasome inhibition, heme deficiency, endoplasmic reticulum stress, and amino acid deficiency (inferred from mouse homologs).
ATF4 and DDIT3 (CHOP) bind an CARE element in the promoter of the ATF5 gene and enhance transcription (inferred from mouse homologs).
PMID: 17140605, 20423929
Followed by: step 19

19. Translation of ATF5
Equation: ATF5-201 mRNA [cytosol] -> ATF5 [nucleoplasm]
Activators (+): p-S52-EIF2S1:EIF2S2:EIF2S3 [cytosol]
The ATF5 mRNA is translated to yield ATF5 protein (Watatani et al. 2008, and inferred from the mouse homolog) which is then imported into the nucleus. The ATF5 mRNA contains 2 upstream ORFs (uORFs) which inhibit translation of the downstream ATF5 coding region (Watatani et al. 2008). Translation of uORF2 also targets the mRNA for nonsense-mediated decay (Hatano et al. 2013). During stresses such as amino acid limitation and arsenite-induced oxidative stress, EIF2S1 (eIF2-alpha) is phosphorylated, decreasing translation initiation at the uORFs and increasing translation of ATF5 (Watatani et al. 2008, and inferred from the mouse homolog).
PMID: 23876217, 18055463

20. Translation of PPP1R15A
Equation: PPP1R15A mRNA -> PPP1R15A
Compartment: cytosol
Activators (+): p-S52-EIF2S1:EIF2S2:EIF2S3
The PPP1R15A (GADD34) mRNA is translated to yield PPP1R15A protein which then associates with the cytosolic faces of the endoplasmic reticulum membrane and the mitochondrial outer membrane (inferred from the mouse homolog). The PPP1R15A mRNA contains 2 upstream ORFs (uORFs) that limit translation of the downstream PPP1R15A coding region (inferred from the mouse homolog). During certain stresses, EIF2S1 (eIF2-alpha) is phosphorylated, causing a reduction in initiation at the uORFs and increased translation of the PPP1R15A coding region (inferred from mouse homologs).

Genes (15): ASNS, ATF3, ATF4, ATF5, CEBPB, CEBPG, CHAC1, DDIT3, EIF2AK1, EIF2S1, EIF2S2, EIF2S3, GRB10, PPP1R15A, TRIB3